B4GALT6, UDP-Gal:betaGlcNAc beta 1,4- galactosyltransferase, polypeptide 6 (Homo sapiens)
============================================================

Lipid-related gene in the LIPID MAPS Proteome Database (LMP000039). Gene ID 9331. UniProt Q9UBX8.

Synonyms: B4Gal-T6; beta4Gal-T6
Alternate names: beta-1,4-galactosyltransferase 6; beta4GalT-VI; beta-1,4-GalTase 6; UDP-Gal:beta-GlcNAc beta-1,4-galactosyltransferase 6; UDP-Gal:glucosylceramide beta-1,4-galactosyltransferase; UDP-galactose:beta-N-acetylglucosamine beta-1,4-galactosyltransferase 6
Map Location: 18q11
EC Number: 2.4.1.-
Summary: This gene is one of seven beta-1,4-galactosyltransferase (beta4GalT) genes. They encode type II membrane-bound glycoproteins that appear to have exclusive specificity for the donor substrate UDP-galactose; all transfer galactose in a beta1,4 linkage to similar acceptor sugars: GlcNAc, Glc, and Xyl. Each beta4GalT has a distinct function in the biosynthesis of different glycoconjugates and saccharide structures. As type II membrane proteins, they have an N-terminal hydrophobic signal sequence that directs the protein to the Golgi apparatus and which then remains uncleaved to function as a transmembrane anchor. By sequence similarity, the beta4GalTs form four groups: beta4GalT1 and beta4GalT2, beta4GalT3 and beta4GalT4, beta4GalT5 and beta4GalT6, and beta4GalT7. The enzyme encoded by this gene is a lactosylceramide synthase important for glycolipid biosynthesis. [provided by RefSeq, Jul 2008]
Biophysicochemical Properties: Kinetic parameters: KM=3 uM for glucosylceramide ; KM=0.5 uM for UDP-galactose ; Vmax=0.06 nmol/h/mg enzyme toward glucosylceramide ; Vmax=86 nmol/h/mg enzyme toward UDP-galactose ;
Catalytic Activity: UDP-alpha-D-galactose + beta-D-glucosyl- (1<->1)-ceramide = UDP + beta-D-galactosyl-(1->4)-beta-D-glucosyl- (1<->1)-ceramide.
Catalytic Activity: UDP-galactose + glucosylceramide = UDP + lactosylceramide.
Cofactor: Name=Mn(2+); Xref=ChEBI
Enzyme Regulation: Inhibited by EDTA.
Function: Required for the biosynthesis of glycosphingolipids.
Pathway: Protein modification; protein glycosylation.
Similarity: Belongs to the glycosyltransferase 7 family.
Subcellular Location: Golgi apparatus, Golgi stack membrane; Single-pass type II membrane protein. Note=Trans cisternae of Golgi stack.
Tissue Specificity: High expression in brain and adrenal gland, lower in liver, lung, colon and peripheral white blood cells.
KEGG pathways: Sphingolipid metabolism
Reactome pathways: Keratan sulfate biosynthesis; N-Glycan antennae elongation
GO function: galactosyltransferase activity (TAS); metal ion binding (IEA)
GO process: carbohydrate metabolic process (TAS); cellular protein metabolic process (TAS); glycosaminoglycan metabolic process (TAS); keratan sulfate biosynthetic process (TAS); keratan sulfate metabolic process (TAS); post-translational protein modification (TAS); protein N-linked glycosylation via asparagine (TAS); small molecule metabolic process (TAS)
GO component: Golgi membrane (TAS); integral component of membrane (IEA)
Domains: Beta-1,4-galactosyltransferase; Galactosyltransferase, C-terminal; Galactosyltransferase, N-terminal; Nucleotide-diphospho-sugar transferases